Reaction: O2 + Reduced DHOD <-> H2O2 + Oxidized DHOD (SABIO-RK)

Escherichia coli: dihydroorotate dehydrogenase (quinone) (EC 1.3.5.2), pyrD (P0A7E1). Source: Insight into the chemistry of flavin reduction and oxidation in Escherichia coli dihydroorotate dehydrogenase obtained by rapid reaction studies (PMID 11284694).
  Reduced DHOD + O2 => Oxidized DHOD + H2O2; cofactor Riboflavin-5-phosphate